Organism: Homo sapiens
Source: scConnect, family

Members (9):
1. SCN10A, SCN11A, SCN1A, SCN2A, SCN3A, SCN4A, SCN5A, SCN8A, SCN9A

Category: Voltage-gated sodium channels